Malonyl-CoA biosynthesis in Actinobacillus pleuropneumoniae serotype 7 (strain AP76)

Class: Lipid metabolism

Sub-pathway: malonyl-CoA from acetyl-CoA
Step 1 of 1: Acetyl-coenzyme A carboxylase carboxyl transferase subunit alpha, gene accA (APP7_1546), UniProt B3H2H3, EC 2.1.3.15
  N(6)-carboxybiotinyl-L-lysyl-[protein] + acetyl-CoA = N(6)-biotinyl-L-lysyl-[protein] + malonyl-CoA [RHEA:54728]
  Location: Cytoplasm
  Evidence for the pathway: by sequence model
Step 1 of 1: Acetyl-coenzyme A carboxylase carboxyl transferase subunit beta, gene accD (APP7_0676), UniProt B3H159, EC 2.1.3.15
  N(6)-carboxybiotinyl-L-lysyl-[protein] + acetyl-CoA = N(6)-biotinyl-L-lysyl-[protein] + malonyl-CoA [RHEA:54728]
  Cofactors: Zn(2+)
  Location: Cytoplasm
  Evidence for the pathway: by sequence model
